Pathway: glycolysis
Organism: Cochliobolus lunatus (Filamentous fungus) (Curvularia lunata)

Class: Carbohydrate degradation

Sub-pathway: pyruvate from D-glyceraldehyde 3-phosphate
Step 1 of 5: Glyceraldehyde-3-phosphate dehydrogenase, gene GPD, UniProt P28844, EC 1.2.1.12
  D-glyceraldehyde 3-phosphate + phosphate + NAD(+) = (2R)-3-phospho-glyceroyl phosphate + NADH + H(+) [RHEA:10300]
  Location: Cytoplasm
Step 4 of 5: Enolase, UniProt Q96VP4, EC 4.2.1.11
  (2R)-2-phosphoglycerate = phosphoenolpyruvate + H2O [RHEA:10164]
  Cofactors: Mg(2+)
  Location: Cytoplasm
